MNXR184568: reaction in the MetaNetX namespace

Reaction: H(+) + RNA-Holder + AMP = App-his-tRNAs + 3Prime-OH-Terminated-RNAs
Mass and charge balanced.

The same reaction in each source database:
- ModelSEED rxn42365: App-his-tRNAs + 3Prime-OH-Terminated-RNAs = AMP + H+ + RNA-Holder
